Therapeutic Potential of Exploiting Autophagy Cascade Against Coronavirus Infection
Therapeutic Potential of Exploiting Autophagy Cascade Against Coronavirus Infection. Subhajit Maity, et al. Front Microbiol. 2021;12:675419. PMC8160449, F2

Coronaviruses (CoVs) utilize autophagy pathway for replication. Both SARS-CoV and SARS-COV-2 recognize ACE2 as the cellular surface receptor that mediates the viral entry into the host via endocytosis. Several CoVs utilize ATG5/ATG7 independent autophagy that establishes an endocytic pathway-Golgi route potentially interacting with the multiple stages of virus replication cycle - (i) entry mechanism by endocytosis and fusion of viral and host membranes; (ii) uncoating and releasing the viral genomic RNA; (iii) transcription, replication and translation; (iv) trafficking and assembly and (v) egress by exocytosis. The replication transcription centers are intimately associated with DMVs, which are generated from the ER. DMVs mimic autophagosomes and subsequently these structures fuse with the late endosome, and the lysosome, which results in degradation of the sequestered cytoplasmic cargo. A number of CoVs including SARS-CoV-2 specifically block the fusion between autophagosome and lysosome. ACE2, angiotensin converting enzyme 2; ER, endoplasmic reticulum; DMVs, double membrane vesicles.

Possible Homo sapiens genes, matched automatically to the figure's text: TMPRSS2, ACE2, NBR1
Possible Mus musculus genes, matched automatically to the figure's text: Tmprss2, Ace2, Nbr1
